Organism: Homo sapiens

Regulation collected from pathway and interaction resources:
1. AR (Androgen receptor) regulates transcription of [this gene product] [HTRIdb; PMID 20610535]
2. FOXP3 (Forkhead box protein P3) regulates transcription of [this gene product] [HTRIdb; PMID 20554955]

Intercellular roles and location: cell surface, extracellular, intracellular, plasma membrane transmembrane, transmembrane, transmembrane predicted

Target: FAM171B
Identifier: Q6P995
Protein name: Protein FAM171B